slc39a11 (ZFIN:ZDB-GENE-060315-1)
Organism: Danio rerio
Type: Gene Ontology causal activity model

Annotated activities:
- slc39a11 acts causally upstream of or within zinc ion transport [sequence similarity: PMID 16500426]
- slc39a11 has zinc ion transmembrane transporter activity [sequence similarity: PMID 16500426]